dorsomorphin
Rattus norvegicus, Comparative Toxicogenomics Database, MeSH C516138

Dorsomorphin results in decreased expression of protein:
- Mfn1, Mfn2, Opa1 (PMID 27491814)
- Cpt1b, Ppara (PMID 19699196)
- Gja1, Gja5 (PMID 33676887)
- Slc2a2 (PMID 19438972)

Dorsomorphin results in increased expression of protein:
- Arg1, Ppargc1a (PMID 19853624)
- Gck, Pdx1 (PMID 19438972)
- Fis1 (PMID 27491814)

Dorsomorphin results in decreased expression of mRNA:
- Acadm, Cpt1b, Ppara (PMID 19699196)
- Slc2a2 (PMID 19438972)

Dorsomorphin results in increased expression of mRNA:
- Gck, Pdx1 (PMID 19438972)

Dorsomorphin results in decreased activity of protein:
- Cs (PMID 27491814)

Dorsomorphin results in increased phosphorylation of protein:
- Dnm1l (PMID 27491814)

Dorsomorphin results in decreased phosphorylation of protein:
- Prkaa1 (PMID 33676887)

Interactions in context:
- dorsomorphin inhibits the reaction [1-Naphthylisothiocyanate results in decreased expression of ABCB11 mRNA] (PMID 27702592)
- dorsomorphin inhibits the reaction [1-Naphthylisothiocyanate results in decreased expression of ABCB11 protein] (PMID 27702592)
- dorsomorphin inhibits the reaction [Ethinyl Estradiol results in decreased expression of ABCB11 mRNA] (PMID 27090119)
- dorsomorphin inhibits the reaction [Ethinyl Estradiol results in decreased expression of ABCB11 protein] (PMID 27090119)
- dorsomorphin inhibits the reaction [1-Naphthylisothiocyanate results in decreased expression of ABCC2 mRNA] (PMID 27702592)
- dorsomorphin inhibits the reaction [1-Naphthylisothiocyanate results in decreased expression of ABCC2 protein] (PMID 27702592)
- dorsomorphin inhibits the reaction [Ethinyl Estradiol results in decreased expression of ABCC2 mRNA] (PMID 27090119)
- dorsomorphin inhibits the reaction [Ethinyl Estradiol results in decreased expression of ABCC2 protein] (PMID 27090119)
- dorsomorphin inhibits the reaction [azoxystrobin results in increased phosphorylation of ACACA protein] (PMID 24726979)
- dorsomorphin inhibits the reaction [mangiferin results in increased phosphorylation of ACACA protein] (PMID 22292039)
- dorsomorphin promotes the reaction [Phenylephrine results in decreased expression of ACADM mRNA] (PMID 19699196)
- dorsomorphin inhibits the reaction [ADIPOQ protein inhibits the reaction [Rotenone results in increased expression of DDIT3 protein]] (PMID 33137417)
- dorsomorphin inhibits the reaction [ADIPOQ protein inhibits the reaction [Rotenone results in increased expression of HSPA5 protein]] (PMID 33137417)
- dorsomorphin inhibits the reaction [ADIPOQ protein inhibits the reaction [Rotenone results in increased expression of SQSTM1 protein]] (PMID 33137417)
- dorsomorphin inhibits the reaction [ADIPOQ protein inhibits the reaction [Rotenone results in increased phosphorylation of EIF2AK3 protein]] (PMID 33137417)
- dorsomorphin inhibits the reaction [ADIPOQ protein inhibits the reaction [Rotenone results in increased phosphorylation of EIF2S1 protein]] (PMID 33137417)
- dorsomorphin inhibits the reaction [ADIPOQ protein promotes the reaction [Rotenone results in decreased phosphorylation of MTOR protein]] (PMID 33137417)
- [25-hydroxyprotopanaxadiol co-treated with AGT protein] inhibits the reaction [dorsomorphin results in decreased phosphorylation of PRKAA1 protein] (PMID 33676887)
- dorsomorphin inhibits the reaction [25-hydroxyprotopanaxadiol inhibits the reaction [AGT protein results in decreased expression of GJA5 protein]] (PMID 33676887)
- dorsomorphin inhibits the reaction [acadesine inhibits the reaction [AGT protein results in decreased expression of GJA1 protein]] (PMID 33676887)
- dorsomorphin inhibits the reaction [[AGT protein co-treated with 25-hydroxyprotopanaxadiol] results in increased phosphorylation of PRKAA1 protein] (PMID 33676887)
- dorsomorphin inhibits the reaction [1-Naphthylisothiocyanate results in increased secretion of ALPL protein] (PMID 27702592)
- dorsomorphin promotes the reaction [Lipopolysaccharides results in increased expression of ARG1 protein] (PMID 19853624)
- dorsomorphin inhibits the reaction [Resveratrol inhibits the reaction [Cadmium Chloride results in increased expression of ATF6 protein]] (PMID 31433112)
- dorsomorphin inhibits the reaction [Resveratrol inhibits the reaction [Cadmium Chloride results in increased expression of BAX protein]] (PMID 31433112)
- dorsomorphin inhibits the reaction [Resveratrol inhibits the reaction [Glucose results in increased expression of BAX protein]] (PMID 26054749)
- dorsomorphin inhibits the reaction [Resveratrol inhibits the reaction [Cadmium Chloride results in decreased expression of BCL2 protein]] (PMID 31433112)
- dorsomorphin inhibits the reaction [Resveratrol inhibits the reaction [Glucose results in decreased expression of BCL2 protein]] (PMID 26054749)
- dorsomorphin inhibits the reaction [4-nonylphenol results in increased expression of BECN1 protein] (PMID 28041982)
- dorsomorphin inhibits the reaction [2,4-Dichlorophenoxyacetic Acid results in increased activity of and results in increased cleavage of CASP3 protein] (PMID 39921193)
- dorsomorphin inhibits the reaction [4-methyl-2,4-bis(4-hydroxyphenyl)pent-1-ene results in increased cleavage of CASP3 protein] (PMID 33922211)
- dorsomorphin inhibits the reaction [Resveratrol inhibits the reaction [Cadmium Chloride results in increased cleavage of CASP3 protein]] (PMID 31433112)
- dorsomorphin inhibits the reaction [2,4-Dichlorophenoxyacetic Acid results in increased cleavage of CASP7 protein] (PMID 39921193)
- dorsomorphin inhibits the reaction [4-methyl-2,4-bis(4-hydroxyphenyl)pent-1-ene results in increased cleavage of CASP7 protein] (PMID 33922211)
- dorsomorphin inhibits the reaction [mangiferin results in increased expression of CD36 protein] (PMID 22292039)
- dorsomorphin inhibits the reaction [mangiferin results in increased expression of CPT1A protein] (PMID 22292039)
- dorsomorphin promotes the reaction [Phenylephrine results in decreased expression of CPT1B mRNA] (PMID 19699196)
- dorsomorphin promotes the reaction [Phenylephrine results in decreased expression of CPT1B protein] (PMID 19699196)
- dorsomorphin inhibits the reaction [Resveratrol inhibits the reaction [Glucose results in increased expression of CYBB protein]] (PMID 26054749)
- dorsomorphin inhibits the reaction [4-methyl-2,4-bis(4-hydroxyphenyl)pent-1-ene results in increased expression of DDIT3 protein] (PMID 33922211)
- dorsomorphin inhibits the reaction [Resveratrol inhibits the reaction [Cadmium Chloride results in increased expression of DDIT3 protein]] (PMID 31433112)
- dorsomorphin promotes the reaction [Rotenone results in increased expression of DDIT3 protein] (PMID 33137417)
- dorsomorphin inhibits the reaction [Lidocaine results in decreased expression of [MTOR protein binds to RPTOR protein binds to MLST8 protein binds to PRAS40 protein binds to DEPTOR protein]] (PMID 37914286)
- dorsomorphin inhibits the reaction [mangiferin results in increased expression of DGAT2 protein] (PMID 22292039)
- dorsomorphin inhibits the reaction [sappanone A inhibits the reaction [[Oxygen deficiency co-treated with Oxygen] results in increased expression of DNM1L protein]] (PMID 34358556)
- dorsomorphin promotes the reaction [Rotenone results in increased phosphorylation of EIF2AK3 protein] (PMID 33137417)
- dorsomorphin promotes the reaction [Rotenone results in increased phosphorylation of EIF2S1 protein] (PMID 33137417)
- dorsomorphin inhibits the reaction [4-nonylphenol results in decreased phosphorylation of EIF4EBP1 protein] (PMID 28041982)
- dorsomorphin inhibits the reaction [Resveratrol metabolite inhibits the reaction [T0901317 results in increased expression of FASN mRNA]] (PMID 24633463)
- dorsomorphin inhibits the reaction [FNDC5 protein modified form inhibits the reaction [Doxorubicin results in decreased phosphorylation of NFE2L2 protein]] (PMID 37499777)
- dorsomorphin inhibits the reaction [FNDC5 protein modified form inhibits the reaction [Doxorubicin results in decreased phosphorylation of PRKAA1 protein]] (PMID 37499777)
- dorsomorphin inhibits the reaction [4-methyl-2,4-bis(4-hydroxyphenyl)pent-1-ene results in increased expression of HSPA5 protein] (PMID 33922211)
- dorsomorphin inhibits the reaction [Resveratrol inhibits the reaction [Cadmium Chloride results in increased expression of HSPA5 protein]] (PMID 31433112)
- dorsomorphin promotes the reaction [Rotenone results in increased expression of HSPA5 protein] (PMID 33137417)
- [dorsomorphin co-treated with Lipopolysaccharides] results in increased expression of IL10 protein (PMID 19853624)
- dorsomorphin inhibits the reaction [Aminoimidazole Carboxamide analog inhibits the reaction [Lipopolysaccharides results in increased expression of IL10 protein]] (PMID 19853624)
- dorsomorphin inhibits the reaction [Aminoimidazole Carboxamide promotes the reaction [Lipopolysaccharides results in increased expression of IL1B protein]] (PMID 19853624)
- dorsomorphin inhibits the reaction [Glucose results in increased secretion of INS1 protein] (PMID 39921193)
- dorsomorphin inhibits the reaction [Lidocaine results in increased expression of MAP1LC3A protein] (PMID 37914286)
- dorsomorphin inhibits the reaction [Resveratrol results in decreased expression of MAPK1 protein modified form] (PMID 27093858)
- dorsomorphin inhibits the reaction [Resveratrol results in decreased expression of MAPK3 protein modified form] (PMID 27093858)
- dorsomorphin inhibits the reaction [Resveratrol results in decreased expression of MAPK8 protein modified form] (PMID 27093858)
- dorsomorphin inhibits the reaction [Resveratrol results in decreased expression of MAPK9 protein modified form] (PMID 27093858)
- dorsomorphin inhibits the reaction [sappanone A inhibits the reaction [[Oxygen deficiency co-treated with Oxygen] results in decreased expression of MFN2 protein]] (PMID 34358556)
- dorsomorphin inhibits the reaction [4-nonylphenol results in decreased phosphorylation of MTOR protein] (PMID 28041982)
- dorsomorphin inhibits the reaction [Resveratrol inhibits the reaction [Pilocarpine results in increased phosphorylation of MTOR protein]] (PMID 23211629)
- dorsomorphin inhibits the reaction [Rotenone results in decreased phosphorylation of MTOR protein] (PMID 33137417)
- dorsomorphin inhibits the reaction [Resveratrol inhibits the reaction [Glucose results in increased expression of NCF1 protein]] (PMID 26054749)
- dorsomorphin inhibits the reaction [Resveratrol inhibits the reaction [Glucose results in increased expression of NCF2 protein]] (PMID 26054749)
- [dorsomorphin co-treated with Lipopolysaccharides] results in increased expression of NOS2 protein (PMID 19853624)
- dorsomorphin inhibits the reaction [1-Naphthylisothiocyanate results in decreased expression of NR1H4 mRNA] (PMID 27702592)
- dorsomorphin inhibits the reaction [1-Naphthylisothiocyanate results in decreased expression of NR1H4 protein] (PMID 27702592)
- dorsomorphin inhibits the reaction [Ethinyl Estradiol results in decreased expression of NR1H4 mRNA] (PMID 27090119)
- dorsomorphin inhibits the reaction [Ethinyl Estradiol results in decreased expression of NR1H4 protein] (PMID 27090119)
- dorsomorphin inhibits the reaction [AICA ribonucleotide results in increased expression of NRF1 mRNA] (PMID 20438809)
- dorsomorphin inhibits the reaction [Resveratrol results in increased expression of NRF1 mRNA] (PMID 20438809)
- dorsomorphin inhibits the reaction [Lidocaine results in increased expression of PINK1 protein] (PMID 37914286)
- dorsomorphin inhibits the reaction [sappanone A inhibits the reaction [[Oxygen deficiency co-treated with Oxygen] results in increased expression of PINK1 protein]] (PMID 34358556)
- dorsomorphin inhibits the reaction [Resveratrol results in decreased activity of PLAT protein] (PMID 24599349)
- dorsomorphin inhibits the reaction [25-hydroxyprotopanaxadiol results in increased phosphorylation of PPARG protein] (PMID 33676887)
- dorsomorphin inhibits the reaction [25-hydroxyprotopanaxadiol results in increased phosphorylation of PPARGC1A protein] (PMID 33676887)
- dorsomorphin inhibits the reaction [AICA ribonucleotide results in increased expression of PPARGC1A mRNA] (PMID 20438809)
- dorsomorphin inhibits the reaction [Aminoimidazole Carboxamide analog promotes the reaction [Lipopolysaccharides results in increased expression of PPARGC1A protein]] (PMID 19853624)
- dorsomorphin inhibits the reaction [Resveratrol results in increased expression of PPARGC1A mRNA] (PMID 20438809)
- dorsomorphin inhibits the reaction [sappanone A inhibits the reaction [[Oxygen deficiency co-treated with Oxygen] results in decreased expression of PPARGC1A protein]] (PMID 34358556)
- [dorsomorphin co-treated with [Air Pollutants results in increased abundance of Particulate Matter]] results in decreased expression of PRDX5 protein (PMID 29753072)
- dorsomorphin inhibits the reaction [Lidocaine results in increased phosphorylation of PRKAA1 protein] (PMID 37914286)
- dorsomorphin inhibits the reaction [mangiferin results in increased phosphorylation of and results in increased activity of PRKAA1 protein] (PMID 22292039)
- dorsomorphin inhibits the reaction [sappanone A inhibits the reaction [[Oxygen deficiency co-treated with Oxygen] results in decreased expression of PRKN protein]] (PMID 34358556)
- dorsomorphin inhibits the reaction [Resveratrol inhibits the reaction [Glucose results in increased activity of RAC1 protein]] (PMID 26054749)
- dorsomorphin inhibits the reaction [AICA ribonucleotide inhibits the reaction [Palmitic Acid results in increased phosphorylation of RELA protein]] (PMID 25108154)
- dorsomorphin inhibits the reaction [Lipopolysaccharides results in increased expression of RELA protein] (PMID 19853624)
- dorsomorphin inhibits the reaction [Metformin inhibits the reaction [Palmitic Acid results in increased phosphorylation of RELA protein]] (PMID 25108154)
- dorsomorphin inhibits the reaction [Resveratrol inhibits the reaction [Palmitic Acid results in increased phosphorylation of RELA protein]] (PMID 25108154)
- dorsomorphin inhibits the reaction [Salicylic Acid inhibits the reaction [Palmitic Acid results in increased phosphorylation of RELA protein]] (PMID 25108154)
- dorsomorphin promotes the reaction [[Air Pollutants results in increased abundance of Particulate Matter] which results in increased phosphorylation of RELA protein] (PMID 29753072)
- dorsomorphin inhibits the reaction [Resveratrol inhibits the reaction [Pilocarpine results in increased phosphorylation of RPS6 protein]] (PMID 23211629)
- dorsomorphin inhibits the reaction [4-nonylphenol results in decreased phosphorylation of RPS6KB1 protein] (PMID 28041982)
- dorsomorphin inhibits the reaction [Resveratrol promotes the reaction [Pilocarpine results in increased expression of SIRT1 protein]] (PMID 23211629)
- dorsomorphin inhibits the reaction [1-Naphthylisothiocyanate results in decreased expression of SLCO1A2 mRNA] (PMID 27702592)
- dorsomorphin inhibits the reaction [Ethinyl Estradiol results in decreased expression of SLCO1A2 mRNA] (PMID 27090119)
- dorsomorphin inhibits the reaction [Ethinyl Estradiol results in decreased expression of SLCO1A2 protein] (PMID 27090119)
- dorsomorphin promotes the reaction [Rotenone results in increased expression of SQSTM1 protein] (PMID 33137417)
- dorsomorphin inhibits the reaction [Resveratrol metabolite inhibits the reaction [T0901317 results in increased expression of SREBF1 mRNA]] (PMID 24633463)
- [dorsomorphin co-treated with Aminoimidazole Carboxamide analog] inhibits the reaction [Lipopolysaccharides results in increased expression of TNF protein] (PMID 19853624)
- dorsomorphin inhibits the reaction [4-nonylphenol results in decreased phosphorylation of TSC2 protein] (PMID 28041982)
- dorsomorphin inhibits the reaction [Ethanol results in decreased phosphorylation of ULK1 protein] (PMID 23448468)

Effects on cell and tissue processes:
- dorsomorphin inhibits the reaction [Ethinyl Estradiol results in increased alkaline phosphatase activity], in Serum (PMID 27090119)
- dorsomorphin inhibits the reaction [ADIPOQ protein promotes the reaction [Rotenone results in increased AMP-activated protein kinase activity]], in Myocytes, Cardiac, Cell Line, Transformed (PMID 33137417)
- dorsomorphin inhibits the reaction [Rotenone results in increased AMP-activated protein kinase activity], in Myocytes, Cardiac, Cell Line, Transformed (PMID 33137417)
- dorsomorphin inhibits the reaction [Resveratrol inhibits the reaction [Cadmium Chloride results in increased apoptotic process]], in Hippocampus, Neurons, Cells, Cultured (PMID 31433112)
- dorsomorphin inhibits the reaction [Resveratrol inhibits the reaction [Glucose results in increased apoptotic process]], in Myocytes, Cardiac, Cells, Cultured (PMID 26054749)
- dorsomorphin inhibits the reaction [Ethanol results in increased autophagosome assembly], in Myocytes, Cardiac, Cell Line (PMID 23448468)
- dorsomorphin inhibits the reaction [Aminolevulinic Acid analog results in increased autophagy], in PC12 Cells (PMID 20426806)
- dorsomorphin inhibits the reaction [Aminolevulinic Acid analog results in increased autophagy], in Lung, Cell Line, Tumor (PMID 20426806)
- dorsomorphin results in decreased autophagy, in Hepatocytes, Cells, Cultured (PMID 16990266)
- dorsomorphin inhibits the reaction [1-Naphthylisothiocyanate results in increased bile acid secretion], in Serum (PMID 27702592)
- dorsomorphin inhibits the reaction [1-Naphthylisothiocyanate results in decreased canalicular bile acid transport], in Liver (PMID 27702592)
- dorsomorphin inhibits the reaction [[1-Naphthylisothiocyanate results in decreased canalicular bile acid transport] which results in increased abundance of Bile Acids and Salts], in Liver (PMID 27702592)
- dorsomorphin inhibits the reaction [Ethanol results in increased cell death], in Myocytes, Cardiac, Cell Line (PMID 23448468)
- dorsomorphin promotes the reaction [Bupivacaine results in increased cell death], in Schwann Cells, Cell Line (PMID 20448244)
- dorsomorphin inhibits the reaction [4-methyl-2,4-bis(4-hydroxyphenyl)pent-1-ene results in decreased cellular metabolic process], in Insulin-Secreting Cells, Cell Line (PMID 33922211)
- dorsomorphin inhibits the reaction [Acetylcysteine inhibits the reaction [Hydrogen Peroxide results in decreased cellular metabolic process]], in PC12 Cells (PMID 30104959)
- dorsomorphin inhibits the reaction [Resveratrol inhibits the reaction [Cadmium Chloride results in decreased cellular metabolic process]], in Hippocampus, Neurons, Cells, Cultured (PMID 31433112)
- dorsomorphin inhibits the reaction [trilobatin inhibits the reaction [Hydrogen Peroxide results in decreased cellular metabolic process]], in PC12 Cells (PMID 30104959)
- dorsomorphin promotes the reaction [[Air Pollutants results in increased abundance of Particulate Matter] which results in decreased cellular metabolic process], in Myocardium, Cell Line (PMID 29753072)
- dorsomorphin promotes the reaction [Hydrogen Peroxide results in decreased cellular metabolic process], in PC12 Cells (PMID 30104959)
- dorsomorphin results in decreased cellular metabolic process, in Myocardium, Cell Line (PMID 29753072)
- dorsomorphin results in decreased cytochrome-c oxidase activity, in Myocytes, Cardiac, Mitochondria (PMID 27491814)
- dorsomorphin inhibits the reaction [3,4-Dihydroxyphenylacetic Acid inhibits the reaction [Glucose results in increased gluconeogenesis]], in Kidney Tubules, Proximal, Cell Line (PMID 29981789)
- dorsomorphin inhibits the reaction [Catechin inhibits the reaction [Glucose results in increased gluconeogenesis]], in Kidney Tubules, Proximal, Cell Line (PMID 29981789)
- dorsomorphin inhibits the reaction [Resveratrol inhibits the reaction [Dietary Fats results in decreased glucose homeostasis]], in Duodenum (PMID 25849131)
- dorsomorphin inhibits the reaction [Resveratrol inhibits the reaction [[Dietary Fats results in decreased glucose homeostasis] which results in increased chemical synthesis of Glucose]], in Duodenum (PMID 25849131)
- dorsomorphin inhibits the reaction [azoxystrobin results in increased glucose import], in Muscle Fibers, Skeletal, Cell Line (PMID 24726979)
- dorsomorphin inhibits the reaction [Resveratrol inhibits the reaction [[Cadmium Chloride affects glutathione biosynthetic process] which results in decreased abundance of Glutathione]], in Hippocampus, Neurons, Cells, Cultured (PMID 31433112)
- dorsomorphin promotes the reaction [[Air Pollutants results in increased abundance of Particulate Matter] which affects glutathione biosynthetic process], in Myocardium, Cell Line (PMID 29753072)
- dorsomorphin inhibits the reaction [[Nitrites co-treated with Oxygen deficiency] results in increased mitochondrion organization], in Aorta, Myocytes, Smooth Muscle, Cells, Cultured (PMID 22892143)
- dorsomorphin inhibits the reaction [Resveratrol inhibits the reaction [Glucose results in increased NAD(P)H oxidase H2O2-forming activity]], in Myocytes, Cardiac, Cells, Cultured (PMID 26054749)
- dorsomorphin inhibits the reaction [ADIPOQ protein inhibits the reaction [Rotenone results in increased negative regulation of autophagy]], in Myocytes, Cardiac, Cell Line, Transformed (PMID 33137417)
- dorsomorphin promotes the reaction [Rotenone results in increased negative regulation of autophagy], in Myocytes, Cardiac, Cell Line, Transformed (PMID 33137417)
- dorsomorphin inhibits the reaction [AICA ribonucleotide inhibits the reaction [Palmitic Acid affects negative regulation of cAMP-dependent protein kinase activity]], in Adipose Tissue (PMID 25108154)
- dorsomorphin inhibits the reaction [Metformin inhibits the reaction [Palmitic Acid affects negative regulation of cAMP-dependent protein kinase activity]], in Adipose Tissue (PMID 25108154)
- dorsomorphin inhibits the reaction [Resveratrol inhibits the reaction [Palmitic Acid affects negative regulation of cAMP-dependent protein kinase activity]], in Adipose Tissue (PMID 25108154)
- dorsomorphin inhibits the reaction [Salicylic Acid inhibits the reaction [Palmitic Acid affects negative regulation of cAMP-dependent protein kinase activity]], in Adipose Tissue (PMID 25108154)
- dorsomorphin inhibits the reaction [ADIPOQ protein inhibits the reaction [Rotenone results in increased negative regulation of cell population proliferation]], in Myocytes, Cardiac, Cell Line, Transformed (PMID 33137417)
- dorsomorphin promotes the reaction [Rotenone results in increased negative regulation of cell population proliferation], in Myocytes, Cardiac, Cell Line, Transformed (PMID 33137417)
- dorsomorphin inhibits the reaction [4-nonylphenol promotes the reaction [Adenosine Monophosphate results in increased negative regulation of TOR signaling]], in Sertoli Cells, Cells, Cultured (PMID 28041982)
- dorsomorphin inhibits the reaction [ADIPOQ protein inhibits the reaction [Rotenone results in increased PERK-mediated unfolded protein response]], in Myocytes, Cardiac, Cell Line, Transformed (PMID 33137417)
- dorsomorphin promotes the reaction [Rotenone results in increased PERK-mediated unfolded protein response], in Myocytes, Cardiac, Cell Line, Transformed (PMID 33137417)
- dorsomorphin inhibits the reaction [ADIPOQ protein inhibits the reaction [Rotenone results in increased positive regulation of apoptotic process]], in Myocytes, Cardiac, Cell Line, Transformed (PMID 33137417)
- dorsomorphin inhibits the reaction [Resveratrol inhibits the reaction [Ethanol affects positive regulation of apoptotic process]], in Schwann Cells, Cells, Cultured (PMID 23770283)
- dorsomorphin inhibits the reaction [4-nonylphenol promotes the reaction [Adenosine Monophosphate results in increased positive regulation of autophagosome assembly]], in Sertoli Cells, Cells, Cultured (PMID 28041982)
- dorsomorphin inhibits the reaction [GHRL protein modified form promotes the reaction [cobaltous chloride results in increased positive regulation of autophagy]], in Myocytes, Cardiac, Cell Line (PMID 23000094)
- dorsomorphin inhibits the reaction [GHRL protein modified form results in increased positive regulation of autophagy], in Myocytes, Cardiac, Cell Line (PMID 23000094)
- dorsomorphin promotes the reaction [[Glucose results in increased positive regulation of insulin secretion involved in cellular response to glucose stimulus] which results in increased secretion of INS1 protein], in Insulin-Secreting Cells, Cell Line, Tumor (PMID 19438972)
- dorsomorphin inhibits the reaction [Lidocaine results in increased positive regulation of mitophagy in response to mitochondrial depolarization], in Neurons (PMID 37914286)
- dorsomorphin inhibits the reaction [GHRL protein modified form inhibits the reaction [cobaltous chloride results in increased positive regulation of necrotic cell death]], in Myocytes, Cardiac, Cell Line (PMID 23000094)
- dorsomorphin inhibits the reaction [Resveratrol results in decreased positive regulation of p38MAPK cascade], in Trigeminal Nucleus, Spinal (PMID 27093858)
- dorsomorphin inhibits the reaction [1-Naphthylisothiocyanate results in increased positive regulation of protein serine/threonine kinase activity], in Hepatocytes, Cells, Cultured (PMID 27702592)
- dorsomorphin inhibits the reaction [1-Naphthylisothiocyanate results in increased positive regulation of protein serine/threonine kinase activity], in Liver (PMID 27702592)
- dorsomorphin inhibits the reaction [4-nonylphenol promotes the reaction [Adenosine Monophosphate results in increased positive regulation of protein serine/threonine kinase activity]], in Sertoli Cells, Cells, Cultured (PMID 28041982)
- dorsomorphin inhibits the reaction [Adenosine Monophosphate results in increased positive regulation of protein serine/threonine kinase activity], in Sertoli Cells, Cells, Cultured (PMID 28041982)
- dorsomorphin inhibits the reaction [ADIPOQ protein inhibits the reaction [Rotenone results in decreased protein lipidation involved in autophagosome assembly]], in Myocytes, Cardiac, Cell Line, Transformed (PMID 33137417)
- dorsomorphin inhibits the reaction [sappanone A inhibits the reaction [[Oxygen deficiency co-treated with Oxygen] results in decreased protein lipidation involved in autophagosome assembly]], in Myocardium (PMID 34358556)
- dorsomorphin promotes the reaction [Rotenone results in decreased protein lipidation involved in autophagosome assembly], in Myocytes, Cardiac, Cell Line, Transformed (PMID 33137417)
- dorsomorphin inhibits the reaction [Resveratrol inhibits the reaction [[Cadmium Chloride results in increased reactive oxygen species biosynthetic process] which results in increased abundance of Reactive Oxygen Species]], in Hippocampus, Neurons, Cells, Cultured (PMID 31433112)
- dorsomorphin promotes the reaction [[Air Pollutants results in increased abundance of Particulate Matter] which results in increased reactive oxygen species biosynthetic process], in Myocardium, Cell Line, Intracellular Space (PMID 29753072)
- dorsomorphin affects regulation of cAMP-dependent protein kinase activity, in Brain, Neurons, Cells, Cultured (PMID 24599349)
- dorsomorphin inhibits the reaction [25-hydroxyprotopanaxadiol inhibits the reaction [AGT protein affects regulation of heart rate]], in Heart (PMID 33676887)
- dorsomorphin inhibits the reaction [2,4-Dichlorophenoxyacetic Acid affects regulation of mitochondrial membrane potential], in Insulin-Secreting Cells, Cell Line, Tumor, Mitochondria (PMID 39921193)
- dorsomorphin results in decreased response to xenobiotic stimulus, in Trigeminal Nucleus, Spinal (PMID 27093858)
- [dorsomorphin results in decreased response to xenobiotic stimulus] which results in decreased susceptibility to Resveratrol, in Trigeminal Nucleus, Spinal (PMID 27093858)
- dorsomorphin inhibits the reaction [AICA ribonucleotide promotes the reaction [Acetylcholine affects vasodilation]], in Adipose Tissue, Aorta, Thoracic (PMID 25108154)
- dorsomorphin inhibits the reaction [amurensin G affects vasodilation], in Aorta, Thoracic (PMID 22982565)
- dorsomorphin inhibits the reaction [Metformin promotes the reaction [Acetylcholine affects vasodilation]], in Adipose Tissue, Aorta, Thoracic (PMID 25108154)
- dorsomorphin inhibits the reaction [Resveratrol promotes the reaction [Acetylcholine affects vasodilation]], in Adipose Tissue, Aorta, Thoracic (PMID 25108154)
- dorsomorphin inhibits the reaction [Salicylic Acid promotes the reaction [Acetylcholine affects vasodilation]], in Adipose Tissue, Aorta, Thoracic (PMID 25108154)
